MNXR163630: [LarE]-S-[1-(5-O-phosphono-beta-D-ribofuranosyl)-5-(sulfanylcarbonyl)pyridin-1-ium-3-carbonyl]-L-cysteine pyridin-1-ium-3,5-dicarbothioate-mononucleotide-lyase (ATP-consuming)

Reaction: [Protein]-dehydroalanine + diphosphate + AMP + pyridinium-3,5-dicarboxylate mononucleotide = ATP + [Protein]-L-cysteine + pyridinium-3-carboxylate-5-thiocarboxylate mononucleotide
Not balanced or not checked.
EC numbers: 4.4.1.37 (intrinsic cysteine-dependent pyridinium-3,5-bisthiocarboxylic acid mononucleotide synthase)

The same reaction in each source database:
- KEGG R12066 ([LarE]-S-[1-(5-O-phosphono-beta-D-ribofuranosyl)-5-(sulfanylcarbonyl)pyridin-1-ium-3-carbonyl]-L-cysteine pyridin-1-ium-3,5-dicarbothioate-mononucleotide-lyase (ATP-consuming)): [Protein]-L-cysteine + Pyridinium-3-carboxy-5-thiocarboxylic acid mononucleotide + ATP <=> [Protein]-dehydroalanine + Pyridinium-3,5-biscarboxylic acid mononucleotide + AMP + Diphosphate
